Text mining of the figure suggests these Homo sapiens genes: PLAU, PLAT, PLG, VEGFA, VTN, WIF1, PLAUR, NUCLEOLIN, LRP5, XIAP, SMAD2, SMAD3, ILK, CRK, TAB1, CAT, SP1, DOCK1, GSK3B, NLK, VAV1, RHOA, CTNNB1, GRB2, CDC42, MDM2, RAC1, MMP7, LIMK1, HRAS, CP, PAK1, EIF4E, MTOR

Caption: Genes regulated by IL-4 are marked by red and blue thermometer icons representing upregulated and downregulated gene expression respectively.
Paper: IL-4 Causes Hyperpermeability of Vascular Endothelial Cells through Wnt5A Signaling. Tom Skaria, et al. PLoS One. 2016;11(5):e0156002. PMC4877093, F2
Pathway figure: IL-4 Causes Hyperpermeability of Vascular Endothelial Cells through Wnt5A Signaling
